MNXR179505: RXN-7738

Reaction: chlorophyllide a (MNXM1108183) + phytol (MNXM2712) = chlorophyll a (MNXM1108239)
Not balanced or not checked.
Compounds:
- chlorophyllide a (MNXM1108183; chebi:16900), C35H34MgN4O5, charge 0, SMILES C=CC1=C2C=C3C(C)=C(CC)C4=[N+]3[Mg-2]35N2C(=C1C)C=C1[C@@H](C)[C@H](CCC(=O)O)C(=[N+]13)C1=C2C(=C(C)C(=C4)N25)C(=O)[C@@H]1C(=O)OC
- phytol (MNXM2712; chebi:17327), C20H40O, charge 0, SMILES C/C(=C\CO)CCC[C@H](C)CCC[C@H](C)CCCC(C)C
- chlorophyll a (MNXM1108239; chebi:18230), C55H72MgN4O5, charge 0, SMILES C=CC1=C2C=C3C(C)=C(CC)C4=[N+]3[Mg-2]35N2C(=C1C)C=C1[C@@H](C)[C@H](CCC(=O)OC/C=C(\C)CCC[C@H](C)CCC[C@H](C)CCCC(C)C)C(=[N+]13)C1=C2C(=C(C)C(=C4)N25)C(=O)[C@@H]1C(=O)OC

The same reaction in each source database:
- ModelSEED rxn30925 (RXN-7738; reac_973): Chlorophyll a = Phytol + Chlorophyllide
